Causal activity model. Organism: Homo sapiens.

1. ubiquitin-like protein peptidase activity, enabled by USP50 [direct assay, loss-of-function mutant phenotype: PMID 28094437]
   input: PYCARD [PMID 28094437]
   part of: protein deubiquitination [PMID 28094437]
2. protein binding, enabled by USP50 [physical interaction: PMID 28094437]
   part of: positive regulation of protein homooligomerization [PMID 28094437]
3. activity of USP50 [loss-of-function mutant phenotype: PMID 28094437]
   is causally upstream of or within step 5 (positive regulation of NLRP3 inflammasome complex assembly) [loss-of-function mutant phenotype: PMID 28094437]
4. positive regulation of protein homooligomerization
   is causally upstream of, positive effect (+) step 5 (positive regulation of NLRP3 inflammasome complex assembly) [direct assay, loss-of-function mutant phenotype: PMID 28094437]
5. positive regulation of NLRP3 inflammasome complex assembly
   occurs in: macrophage [PMID 28094437]
   is causally upstream of, positive effect (+) step 7 (obsolete positive regulation of cysteine-type endopeptidase activity) [direct assay, loss-of-function mutant phenotype: PMID 28094437]; step 6 (positive regulation of interleukin-1 beta production) [direct assay, loss-of-function mutant phenotype: PMID 28094437]
6. positive regulation of interleukin-1 beta production
   occurs in: macrophage [PMID 28094437]
7. obsolete positive regulation of cysteine-type endopeptidase activity
   occurs in: macrophage [PMID 28094437]

Gene products: PYCARD, USP50

Model: PMID:28094437 human LN